Reaction: H2O + O-Decanoyl-L-carnitine <-> L-Carnitine + Decanoate (SABIO-RK)
MetaNetX Reaction: MNXR129500

Rattus norvegicus: acylcarnitine hydrolase (EC 3.1.1.28). Source: Specificity of two different purified acylcarnitine hydrolases from rat liver, their identity with other carboxylesterases, and their possible function (PMID 4026306).
  - O-Decanoyl-L-carnitine + H2O => Decanoate + L-Carnitine; tissue liver; rate law Michaelis-Menten; pH 8, 37 °C; Vmax 0.0004967 mol s^-1 g^-1, concentration(O-Decanoyl-L-carnitine) 0.0001 to 0.004 M, Km(O-Decanoyl-L-carnitine) 0.00082 M
  - O-Decanoyl-L-carnitine + H2O => Decanoate + L-Carnitine; tissue liver; rate law Michaelis-Menten; pH 7.4, 37 °C; Km(O-Decanoyl-L-carnitine) 0.00105 M, concentration(O-Decanoyl-L-carnitine) 5e-05 to 0.002 M, Vmax 4.5e-05 mol s^-1 g^-1
  - O-Decanoyl-L-carnitine + H2O => L-Carnitine + Decanoate; tissue liver; rate law Michaelis-Menten; pH 8, 37 °C; Km(O-Decanoyl-L-carnitine) 0.00041 M, concentration(O-Decanoyl-L-carnitine) 0.0002 to 0.004 M, Vmax 3.833e-06 mol s^-1 g^-1